Cimetidine hydrochloride (USP)
KEGG drug D03503

Properties:
- Formula: C10H16N6S. HCl
- Exact mass: 288.0924
- Mol weight: 288.80

Efficacy:
- Anti-ulcerative, H2 receptor antagonist

Diseases:
- Duodenal ulcer
- Gastric ulcer
- Gastroesophageal reflux disease
- Zollinger-Ellison syndrome

Targets:
- HRH2

Pathways of the targets:
- Calcium signaling pathway (hsa04020)
- Neuroactive ligand-receptor interaction (hsa04080)
- Gastric acid secretion (hsa04971)

Interactions:
- CYP inhibition: CYP2D6, CYP3A4

Class:
- Gastrointestinal agent
- DG01975  Agents for peptic ulcer
- DG01481  Histamine receptor H2 antagonist
- Metabolizing enzyme inhibitor
- DG01645  CYP2D6 inhibitor
- DG02852  CYP3A/CYP3A4 inhibitor
- DG01522  CYP3A4 inhibitor

Classification:
- Anatomical Therapeutic Chemical (ATC) classification > A ALIMENTARY TRACT AND METABOLISM > A02 DRUGS FOR ACID RELATED DISORDERS > A02B DRUGS FOR PEPTIC ULCER AND GASTRO-OESOPHAGEAL REFLUX DISEASE (GORD) > A02BA H2-receptor antagonists > A02BA01 Cimetidine
- USP drug classification > Gastrointestinal Agents > Histamine2 (H2) Receptor Antagonists > Cimetidine
- Drug groups > Gastrointestinal agent > DG01975  Agents for peptic ulcer > DG01481  Histamine receptor H2 antagonist > DG00017  Cimetidine
- Drug groups > Metabolizing enzyme inhibitor > DG01645  CYP2D6 inhibitor > DG00017  Cimetidine
- Drug groups > Metabolizing enzyme inhibitor > DG02852  CYP3A/CYP3A4 inhibitor > DG01522  CYP3A4 inhibitor > DG00017  Cimetidine
- Drug classes > Gastrointestinal agent > DG01481  Histamine receptor H2 antagonist
- Target-based classification of drugs > G Protein-coupled receptors > Rhodopsin family > Histamine > HRH2
- Drug metabolizing enzymes and transporters [br08309.html] > Drug metabolizing enzymes

Comment:
- ATC code: A02BA01
- Chemical structure group: DG00017
- Product (DG00017): D00295<JP/US> D03503<US>

Cross-references:
- CAS: 70059-30-2
- PubChem: 17397637
- ChEBI: 50362
- LigandBox: D03503
- J-GLOBAL: J321.073A
